Organism: Escherichia coli K-12 MG1655
Source: EcoCyc 27.1

Reactions in order:
1. formate + CTP + H+ => dCTP + CO2 + H2O (EC 1.1.98.6)
   enzyme: CTP reductase, encoded by nrdD (b4238); activated by ATP, Zn2+; inhibited by dATP; Km CTP 450 µM, CTP 350 µM; evidence: experimental, PMID 7929317, 1460049, 19381696, 24827372, 2648390, 2185465, 7568012. Note: The Km for CTP in the absence of ATP is 4 mM [PMID 7929317].
2. H+ + H2O + dCTP => ammonium + dUTP (EC 3.5.4.13)
   enzyme: dCTP deaminase, encoded by dcd (b2065); inhibited by dTTP, phosphate (competitive), dUTP, phosphate; kcat dCTP 1.24 /s; evidence: experimental, PMID 15539408, 1324907, 17651436, 17996716. Note: The presence of dTTP increases the cooperativity of dCTP saturation; Inhibition by dTTP may be due to stabilization of the inactive form of the enzyme [PMID 17651436].
3. formate + UTP + H+ => dUTP + CO2 + H2O (EC 1.1.98.6)
   enzyme: UTP reductase, encoded by nrdD (b4238); activated by ATP; inhibited by dATP; Km UTP 1000 µM; evidence: experimental, PMID 7929317
4. dUTP + H2O => H+ + dUMP + diphosphate (EC 3.6.1.23, 3.6.1.9)
   enzyme: dUTP pyrophosphohydrolase, encoded by nudI (b2251); Km dUTP 830 µM, dUTP 2200 µM; kcat dUTP 4.7 /s, dUTP 22 /s; evidence: experimental, PMID 16766526, 22941086, 29551348, 31173659
   enzyme: dUTP diphosphatase, encoded by dut (b3640); cofactors: Mg2+; inhibited by dUDP (competitive), EDTA, 2'-deoxyuridine 5'-α,β-imido-diphosphate (competitive), EGTA, o-phenanthroline; Km dUTP 0.59 µM, dUTP 0.28 µM, dUTP 0.2 µM, dUTP 9.9 µM, dUTP 0.21 µM, dUTP 0.5 µM, dUTP 0.18 µM, dUTP 0.22 µM, dUTP 12 µM; kcat dUTP 5.15 /s, dUTP 58.3333 /s, dUTP 5.8 /s, dUTP 6 /s, dUTP 11 /s, dUTP 14.7 /s; evidence: experimental, PMID 346589, 8798636, 319455, 148458, 3030754, 8142479, 8735843, 9261872, 9462846, 12071646, 12721364, 15208312, 17932923, 18597482, 19761402. Note: The activity was first identified in E. coli B [PMID 13868387, 13901467, 14085395] (strain R2 is a variant of E. coli B; noted in [PMID 4291202]).  The pH optimum shown below was determined in potassium phosphate buffer [PMID 346589].  While [PMID 346589] found the presence of Zn2+ in the purified protein, the enzyme purified by [PMID 3030754] lacked Zn2+, but contained substoichiometric amounts of Mg2+. dUTP·Mg2+ is considered to be the true substrate [PMID 8798636]. The enzyme is active even in the absence of a divalent metal ion, with a kcat of 4.5 s^-1 [PMID 12721364].
   follows step 2
5. a 5,10-methylene-tetrahydrofolate + dUMP => dTMP + a 7,8-dihydrofolate (EC 2.1.1.45)
   enzyme: thymidylate synthase, encoded by thyA (b2827); cofactors: Mg2+; activated by 2-mercaptoethanol; inhibited by a 5,10-methylene-tetrahydrofolate (competitive); Km dUMP 2.4 µM, a 5,10-methylene-tetrahydrofolate 15 µM, dUMP 1.3 µM, dUMP 2.7 µM, a 5,10-methylene-tetrahydrofolate 16 µM, a 5,10-methylene-tetrahydrofolate 14 µM, dUMP 10 µM, F-dUMP 110 µM, F-dUMP 113 µM, dUMP 10.4 µM; kcat dUMP 8.7 /s, dUMP 3.6 /s, dUMP 3.2 /s; evidence: experimental, PMID 42538, 370779, 6340111, 3278315, 1932030, 9100016, 23611499, 28715177. Note: The E. coli B enzyme has been studied; e.g. see [PMID 13998281, 5337157, 1095583].  Thymidylate synthase appears to be activated by an interaction with the ribosome [PMID 28715177].
6. dTMP + ATP => dTDP + ADP (EC 2.7.4.12, 2.7.4.13, 2.7.4.9)
   enzyme: dTMP kinase, encoded by tmk (b1098); cofactors: Mg2+; inhibited by dCTP, ATP, Na+, K+, 5-iodo-2'-dUMP (competitive), dTTP, ammonium, dUMP (competitive); Km dUMP 450 µM, dTMP 13 µM, 3'-azido-3'-deoxythymidine 5'-phosphate 30 µM, dTMP 2.7 µM, ATP 8 µM, ATP 40 µM, dTMP 15 µM; kcat 3'-azido-3'-deoxythymidine 5'-phosphate 6 /s, dTMP 15 /s; evidence: experimental, PMID 6319360, 8631667, 9521686, 9696781, 10491164, 34180142, 34280002. Note: The enzyme described in [PMID 4899016] was purified from E. coli B.  ATP is the best phosphoryl donor for the enzyme; CTP results in 24% of the activity compared to ATP [PMID 9696781].
7. dTDP + ATP => dTTP + ADP (EC 2.7.4.6)
   enzyme: dTDP kinase, encoded by adk (b0474); evidence: experimental, PMID 8650159
   enzyme: dTDP kinase, encoded by ndk (b2518); evidence: experimental, PMID 7730286

Genes (9): nrdD, dcd, nudI, dut, thyA, tmk, adk, ndk, mazG

Pathway name: pyrimidine deoxyribonucleotides de novo biosynthesis II

Identifier: PWY-7187
Pathway class: Pyrimidine Deoxyribonucleotides De Novo Biosynthesis
Part of: superpathway of pyrimidine deoxyribonucleotides de novo biosynthesis (E. coli)
Linked pathways: dCTP -> pyrimidine deoxyribonucleotides de novo biosynthesis I; CTP -> superpathway of pyrimidine ribonucleotides de novo biosynthesis; UTP -> superpathway of pyrimidine ribonucleotides de novo biosynthesis
